glycerophospholipid metabolism in Clostridium acetobutylicum ATCC 824
Subsystem of OptFlux repository model iCAC490, a genome-scale metabolic model of Clostridium acetobutylicum ATCC 824. It holds 10 reactions and 2 genes.

1. Phosphatidylcholine cholinephosphohydrolase, EC 3.1.4.3
   H2O + Phosphatidylcholine|Phosphatidylcholine|Lecithin|Phosphatidyl-N-trimethylethanolamine|1,2-Diacyl-sn-glycero-3-phosphocholine|Choline phosphatide|3-sn-Phosphatidylcholine ⇌ Choline phosphate + 1,2-Diacyl-sn-glycerol  (cytoplasm)
   Genes: Unassigned

2. Phosphatidylethanolamine ethanolaminephosphohydrolase, EC 3.1.4.3
   H2O + Phosphatidylethanolamine|Phosphatidylethanolamine|(3-Phosphatidyl)ethanolamine|(3-Phosphatidyl)-ethanolamine|Cephalin|O-(1-beta-Acyl-2-acyl-sn-glycero-3-phospho)ethanolamine|1-Acyl-2-acyl-sn-glycero-3-phosphoethanolamine ⇌ Ethanolamine phosphate + 1,2-Diacyl-sn-glycerol  (cytoplasm)
   Genes: Unassigned

3. Phsophatidyl-L-serine carboxy-lyase, EC 4.1.1.65
   Phosphatidylserine|Phosphatidylserine|Phosphatidyl-L-serine|1,2-Diacyl-sn-glycerol 3-phospho-L-serine|3-O-sn-Phosphatidyl-L-serine|O3-Phosphatidyl-L-serine ⇌ CO2 + Phosphatidylethanolamine|Phosphatidylethanolamine|(3-Phosphatidyl)ethanolamine|(3-Phosphatidyl)-ethanolamine|Cephalin|O-(1-beta-Acyl-2-acyl-sn-glycero-3-phospho)ethanolamine|1-Acyl-2-acyl-sn-glycero-3-phosphoethanolamine  (cytoplasm)
   Genes: Unassigned

4. 1-Acyl-sn-glycero-3-phosphocholine acylhydrolase, EC 3.1.1.5
   H2O + 1-Acyl-sn-glycero-3-phosphocholine|1-Acyl-sn-glycero-3-phosphocholine|1-Acyl-sn-glycerol-3-phosphocholine|alpha-Acylglycerophosphocholine|2-Lysolecithin|2-Lysophosphatidylcholine|1-Acylglycerophosphocholine ⇌ sn-glycero-3-Phosphocholine + Fatty acids  (cytoplasm)
   Genes: CAC2246

5. sn-Glycero-3-phosphocholine glycerophosphohydrolase, EC 3.1.4.2, 3.1.4.46
   H2O + sn-glycero-3-Phosphocholine ⇌ 0.75 H+ + sn-Glycerol 3-phosphate + Choline  (cytoplasm)
   Genes: Unassigned

6. sn-Glycero-3-phosphoethanolamine glycerophosphohydrolase, EC 3.1.4.2, 3.1.4.46
   H2O + 0.25 H+ + sn-glycero-3-Phosphoethanolamine ⇌ sn-Glycerol 3-phosphate + Ethanolamine  (cytoplasm)
   Genes: Unassigned

7. ethanolamine ammonia-lyase (acetaldehyde-forming), EC 4.3.1.7
   Ethanolamine → NH3 + 0.01 H+ + Acetaldehyde  (cytoplasm)
   Genes: Unassigned

8. 2-Acyl-sn-glycero-3-phosphocholine acylhydrolase, EC 3.1.1.5
   H2O + 2-Acyl-sn-glycero-3-phosphocholine|2-Acyl-sn-glycero-3-phosphocholine|2-Acylglycero-3-phosphocholine|1-Lysophosphatidylcholine|1-Lysolecithin|3-Lysolecithin ⇌ sn-glycero-3-Phosphocholine + Fatty acids  (cytoplasm)
   Genes: CAC2246

9. 1-Acyl-sn-glycero-3-phosphoethanolamine aldehydohydrolase, EC 3.1.1.5
   H2O + 1-Acyl-sn-glycero-3-phosphoethanolamine|1-Acyl-sn-glycero-3-phosphoethanolamine|L-2-Lysophosphatidylethanolamine ⇌ sn-glycero-3-Phosphoethanolamine + Fatty acids  (cytoplasm)
   Genes: CAC2246

10. L-2-Lysophosphatidylethanolamine aldehydohydrolase, EC 3.1.1.5
   H2O + 2-Acyl-sn-glycero-3-phosphoethanolamine|2-Acyl-sn-glycero-3-phosphoethanolamine|L-1-Lysophosphatidylethanolamine|O-(2-Acyl-sn-glycero-3-phospho)-ethanolamine ⇌ sn-glycero-3-Phosphoethanolamine + Fatty acids  (cytoplasm)
   Genes: CAC2246

Genes: Unassigned, CAC2246